Reaction: NADH (MNXM10) + (R)-(+)-citronellal (MNXM5387) = (1S,2R,4R)-neoisodihydrocarveol (MNXM4905) + NAD(+) (MNXM8)
Not balanced or not checked.

The same reaction in each source database:
- ModelSEED: NAD + H+ + (1S,2R,4R)-Neoiso-dihydrocarveol = NADH + (R)-(+)-Citronellal

Names: alcohol dehydrogenase [NAD(P)+]; ALCOHOL-DEHYDROGENASE-NADP+-RXN.c.metaexp.CPD-10031_CPD-12885_NAD_NADH; alcohol dehydrogenase [NAD(P)]; alcohol:NAD(P)+ oxidoreductase; aldehyde reductase (NADPH/NADH); retinal reductase; alcohol dehydrogenase [NAD(P)(+)]
EC numbers: 1.1.1.71 (alcohol dehydrogenase [NAD(P)(+)])
Source identifiers: ModelSEED rxn35795
MetaNetX MNXR181131
